Organism: Pseudomonas aeruginosa PAO1
Location: Unknown
General function: protein secretion by the type VI secretion system, protein secretion by the type VI secretion system, amine metabolic process
Specific function: quinone binding, copper ion binding

Protein: HsiF2 (hsiF2, PA1659)